Reaction: Ag+ + ATP + H2O <-> Ag+ + ADP + Phosphate (SABIO-RK)
Rhea Reaction: 14733
MetaCyc Reaction: 3.6.3.53-RXN

Archaeoglobus fulgidus: Cu+-exporting ATPase (EC 7.2.2.8).
  - H2O + ATP + Ag+ => ADP + Phosphate + Ag+; rate law Michaelis-Menten; recombinant; pH 6.1, 75 °C; Vmax 3.333e-06 to 4.028e-06 mol s^-1 g^-1, concentration(ATP) 0 to 0.003 M, Km(ATP) 0.00025 ± 4e-05 M, concentration(unknown compound) 0.01 mg/ml, concentration(Ag+) 0.0001 M
  - ATP + Ag+ + H2O => ADP + Ag+ + Phosphate; rate law Michaelis-Menten; recombinant; pH 6.1, 75 °C; concentration(Ag+) 0 to 0.0002 M, concentration(ATP) 0.003 M, Km(Ag+) 2.94e-05 ± 6.7e-06 M, concentration(unknown compound) 0.01 mg/ml, Vmax 4.111e-06 ± 2.5e-07 mol s^-1 g^-1
Archaeoglobus fulgidus: Cu+-exporting ATPase (EC 7.2.2.8), copA (O29777). Source: Functional roles of metal binding domains of the Archaeoglobus fulgidus Cu(+)-ATPase CopA (PMID 12974640).
  - Ag+ + H2O + ATP => ADP + Phosphate + Ag+; rate law Michaelis-Menten; recombinant; pH 6.1, 75 °C; concentration(ATP) 0 to 0.002 M, concentration(unknown compound) 0.01 mg/ml, Vmax 2.778e-06 to 3.056e-06 mol s^-1 g^-1, Km(ATP) 0.00027 ± 0.0001 M, concentration(Ag+) 0.0001 M
  - Ag+ + H2O + ATP => Ag+ + Phosphate + ADP
  - ATP + H2O + Ag+ => Phosphate + Ag+ + ADP; inhibited by Vanadate
  - Ag+ + H2O + ATP => Ag+ + Phosphate + ADP; inhibited by Vanadate
Enterococcus hirae: Ag+-exporting ATPase (EC 7.2.2.15), copB (P05425). Source: Copper and silver transport by CopB-ATPase in membrane vesicles of Enterococcus hirae (PMID 7721839).
  - ATP + H2O + Ag+ => Phosphate + Ag+ + ADP; rate law Michaelis-Menten; pH 7, 37 °C; Vmax 1.167e-09 mol s^-1 g^-1, concentration(Ag+) 2e-07 to 1e-05 M, Km(Ag+) 1e-06 M, concentration(unknown compound) 0.1 mg/ml